# hsa-miR-29b
Organism: Homo sapiens
Identifier: MIMAT0000100

Regulation collected from pathway and interaction resources:
- MYC (Myc proto-oncogene protein) represses transcription of hsa-miR-29b [TransmiR; PMID 18066065, 20564213, 26180082]
- NFE2L2 (Nuclear factor erythroid 2-related factor 2) inhibits (majority of sources) or activates hsa-miR-29b [TransmiR; PMID 22581777, 25283360, 25323587]
- DNMT3A (DNA (cytosine-5)-methyltransferase 3A) represses transcription of hsa-miR-29b [TransmiR; PMID 23939044]
- DNMT3B (DNA (cytosine-5)-methyltransferase 3B) represses transcription of hsa-miR-29b [TransmiR; PMID 23939044]
- EPAS1 (Endothelial PAS domain-containing protein 1) induces transcription of hsa-miR-29b [TransmiR; PMID 23467423]
- FOXA2 (Hepatocyte nuclear factor 3-beta) induces transcription of hsa-miR-29b [TransmiR; PMID 24722248]
- GLI1 (Transcription activator GLI1) represses transcription of hsa-miR-29b [TransmiR; PMID 20564213]
- HDAC4 (Histone deacetylase 4) represses transcription of hsa-miR-29b [TransmiR; PMID 27196750]
- HIF1A (Hypoxia-inducible factor 1-alpha) induces transcription of hsa-miR-29b [TransmiR; PMID 23467423]
- JUND (Transcription factor JunD) induces transcription of hsa-miR-29b [TransmiR; PMID 25788572]
- MITF (Microphthalmia-associated transcription factor) regulates transcription of hsa-miR-29b [TransmiR; PMID 19056895]
- NFKB1 (Nuclear factor NF-kappa-B p105 subunit) represses transcription of hsa-miR-29b [TransmiR; PMID 20564213]
- STAT3 (Signal transducer and activator of transcription 3) induces transcription of hsa-miR-29b [TransmiR; PMID 26108174]
- YBX1 (Y-box-binding protein 1) represses transcription of hsa-miR-29b [TransmiR; PMID 26240386]